Organism: Mus musculus
Source: miRTarBase
Content: experimentally tested microRNA to target interactions; genes are those of the organism named

Repressed targets with strong evidence (4):
- Nuak1 (NUAK family, SNF1-like kinase, 1): Immunofluorescence, qRT-PCR, Western blot; PMID 27458373
- Ppm1k (protein phosphatase 1K (PP2C domain containing)): Luciferase reporter assay, qRT-PCR, Western blot; PMID 26592513
- Runx2 (runt related transcription factor 2): Western blot; PMID 20039258
- Tcf3 (transcription factor 3): Luciferase reporter assay, Western blot; PMID 23658527

Weak evidence from HITS-CLIP, PMID 19536157 (1):
Rs1

Weak evidence from HITS-CLIP, PMID 21258322 (25):
4921509C19Rik, 5730409E04Rik, Afmid, Ash1l, Atp6v1e2, Bace1, Bco1, Chd3, Comt, Eif5a, Exosc2, Foxf2, Irs4, Itpripl2, Lhfpl4, Midn, Mrpl41, Pgm5, Rasd2, Rbfox2, Samd7, St3gal2, Tmcc3, Ttl, Zfp229

Weak evidence from HITS-CLIP, PMID 23142080 (3):
Csmd1, Dcx, Efna5

Weak evidence from HITS-CLIP, PMID 23597149 (2):
Gm20172, Tmem130

Weak evidence from HITS-CLIP, PMID 25083871 (7):
Jarid2, Arhgap11a, Ubp1, Fgl2, Prkcz, Tcf4, Il21

microRNA: mmu-miR-211-5p
